SynGO synapse annotation of Lamc1
Organism: Mus musculus
Type: Gene Ontology causal activity model
Rationale: Fig.3: - "Three laminin α chains (α2, α4, and α5) were present at synaptic sites, but each had a distinct distribution. The α2 chain was codistributed with γ1, being present in the extrasynaptic, primary cleft, junctional fold, and Schwann cell BLs (...). The α4 chain was present in Schwann cell and primary cleft BLs, but was absent from extrasynaptic BL and from the BL of junctional folds (...). In contrast, α5 was present in both primary cleft and junctional fold BLs, but was absent from extrasynaptic and Schwann cell BLs (...)." - "Together, these observations reveal that ... α2, α4, α5, β2, and γ1 in the primary cleft (laminins 4, 9, and 11); ..." 11/12/2017 Pim - The techniques used are insufficient to resolve the SC. However, laminins are well established components of the extracellular matrix. Colocalization with nAChRs in the NMJ can be safely inferred to represent SC localization. This is supported by author intent (see text above).. Experimental description: "Mice deficient in laminin β2 and littermate controls were generated and genotyped as described by Noakes et al. (1995a)."

Annotated activities:
1. activity of Lamc1 [PMID 9396756]
   occurs in: synaptic cleft (part of neuromuscular junction) [PMID 9396756]

Gene products: Lamc1